Organism: Shewanella frigidimarina (strain NCIMB 400)

Sub-pathway: CTP from cytidine
Step 1 of 3: Uridine kinase, gene udk (Sfri_2244), UniProt Q081H5, EC 2.7.1.48
  uridine + ATP = UMP + ADP + H(+) [RHEA:16825]
  cytidine + ATP = CMP + ADP + H(+) [RHEA:24674]
  Location: Cytoplasm
  Evidence for the pathway: by sequence model

Pathway: CTP biosynthesis via salvage pathway (pyrimidine metabolism) in Shewanella frigidimarina (strain NCIMB 400).
